# The Vitamin D3 Receptor (VDR) Family (TC 9.B.208)

Transporter Classification Database family. Class 9: Incompletely Characterized Transport Systems; subclass 9.B: Putative transport proteins. 7 transport systems.

9.B.208.1.1  The Vitamin D3 Receptor, VDR of 427 aas and 0 - 1 TMS. Possibly can insert into the plasma membrane and form a large channel (see family description) (Morrill et al. 2016). It is a dimer with two transmembrane half helices (264K - N276) and 16 cholesterol binding (CRAC/CARC) domains. May function with importin-4 (TC# 1.I.1.1.3) which may also be able to form a transmembrane channel (Morrill et al. 2016).
Example: VDR of Homo sapiens
Substrates: calciol
Protein: VDR (P11473) - Vitamin D3 receptor - Homo sapiens (Human) - Nucleus
Structures: 1DB1, 1IE8, 1IE9, 1KB2, 1KB4, 1KB6, 1S0Z, 1S19, 1TXI, 1YNW, 2HAM, 2HAR, 2HAS, 2HB7, 2HB8, 3A2I, 3A2J, 3A3Z, 3A40, 3A78, 3AUQ, 3AUR, 3AX8, 3AZ1, 3AZ2, 3AZ3, 3B0T, 3CS4, 3CS6, 3KPZ, 3M7R, 3OGT, 3P8X, 3TKC, 3VHW, 3W0A, 3W0C, 3W0Y, 3WGP, 3WWR, 3X31, 3X36, 4G2I, 4ITE, 4ITF, 5GT4, 5V39, 5YSY, 5YT2

9.B.208.1.2  The bile acid farnesoid receptor, FXR, of 472 or 486 aas but 0 TMSs. The farnesoid X receptor is an important target for the treatment of disorders of bile acid and fatty acid metabolism in mice with nonalcoholic fatty liver disease combined with cholestasis (Liu et al. 2023). FXR, MRP-1 and SLC7A5 are new targets for the treatment of hepatocellular carcinoma (Zhang et al. 2024). SLC7A11, a key protein involved in ferroptosis, and it has been identified as a potential target for drug development. Through screening efforts, novel inhibitors of SLC7A11 have been designed with the aim of promoting ferroptosis and ultimately eliminating cancer cells. Small molecules 42711 and 27363 have been identified as lead compounds with strong inhibitory activity against SLC7A11. Further optimization resulted in the development of a new inhibitor structure (42711_11) (Zhang et al. 2024). FXR-deficiency induces ferroptosis via modulation of CBP-dependent p53 acetylation to suppress breast cancer growth and metastasis (Huang et al. 2024). FXR was first reported as a tumor promoter that enhanced the proliferation and metastasis of breast cancer cells by regulating CBP-dependent p53 K382 acetylation. FXR may serve as a therapeutic target for the treatment of breast cancer.
Example: Farnesoid receptor of Homo sapiens
Protein: NR1H4 (B6ZGS9) - Farnesoid X receptor - Homo sapiens (Human) - Nucleus

9.B.208.1.3  Nuclear receptor subfamily 1 group I member 2, or the pregnane X recpetor, of 434 aas and 0 TMSs. It binds and is activated by a variety of endogenous and xenobiotic compounds and is a transcription factor that activates the transcription of multiple genes involved in the metabolism and secretion of potentially harmful xenobiotics, drugs and endogenous compounds. It is activated by the antibiotic rifampicin and various plant metabolites, such as hyperforin, guggulipid, colupulone, and isoflavones in a species-specific fashion. It is also activated by naturally occurring steroids, such as pregnenolone and progesterone (Lehmann et al. 1998; Geick et al. 2001; Watkins et al. 2003; Li et al. 2009).
Example: Pregnane X recpetor of Homo sapiens
Protein: NR1I2 (O75469) - Nuclear receptor subfamily 1 group I member 2 - Homo sapiens (Human) - Nucleus
Structures: 1ILG, 1ILH, 1M13, 1NRL, 1SKX, 2O9I, 2QNV, 3CTB, 3HVL, 3R8D, 4J5W, 4J5X, 4NY9, 4S0S, 4S0T, 4X1F, 4X1G, 4XAO, 4XHD, 5A86, 5X0R, 6BNS, 6DUP, 6HJ2, 6HTY, 6NX1, 6P2B, 6S41

9.B.208.1.4  Nuclear receptor subfamily 5 group A member 2 of 541 aas. It functions as a key regulator of cholesterol 7-alpha-hydroxylase gene (CYP7A) expression in liver and may also contribute to the regulation of pancreas-specific genes while playing important roles in embryonic development (Wang et al. 2005).
Protein: NR5A2 (O00482) - Nuclear receptor subfamily 5 group A member 2 - Homo sapiens (Human) - Nucleus
Structures: 1YOK, 1YUC, 1ZDU, 2A66, 3PLZ, 3TX7, 4DOR, 4DOS, 4IS8, 4ONI, 4PLD, 4PLE, 4RWV, 5L0M, 5L11, 5SYZ, 5UNJ, 6OQX, 6OQY, 6OR1, 6VIF

9.B.208.1.5  Progesterone receptor, PGR, of 933 aas; it is a transcriptional regulatory protein responding to steroids such as progesterone. It has various isoforms of differing functions; isoform 4 increases the mitochondrial membrane potential and cellular respiration upon stimulation by progesterone (Grimm et al. 2016).
Example: PGR of Homo sapiens
Protein: PGR (P06401) - Progesterone receptor - Homo sapiens (Human) - 1 TMS - Mitochondrion outer membrane
Structures: 1A28, 1E3K, 1SQN, 1SR7, 1ZUC, 2C7A, 2OVH, 2OVM, 2W8Y, 3D90, 3G8O, 3HQ5, 3KBA, 3ZR7, 3ZRA, 3ZRB, 4A2J, 4APU, 4OAR, 5CC0

9.B.208.1.6  Peroxisome proliferator-activated receptor alpha, PPARa or PPARα, of 468 aas. It is a ligand-activated transcription factor that is a key regulator of lipid metabolism.The expression of it structural gene is influenced by emodin (Cheng et al. 2021).
Example: PPARα of Homo sapiens
Protein: PPARA (Q07869) - Peroxisome proliferator-activated receptor alpha - Homo sapiens (Human) - Nucleus

9.B.208.1.7  Oxysterol receptor, LXR-allpha (LXRα) of 447 aas and 0 - 2 TMSs. The effect of liver X receptor agonist TO901317 on cognitive function in APP/PS1 double transgenic mice with Alzheimer's disease and the underlying mechanism have been determined (Luo et al. 2022). Soyasapogenol C is a liver X receptor α agonist that mitigates cholesterol accumulation in diabetic kidney disease (Zhang et al. 2025).
Example: LXRα of Homo sapiens
Protein: NR1H3 (Q13133) - Oxysterols receptor LXR-alpha - Homo sapiens (Human) - Nucleus